SASH1 (SAM and SH3 domain containing 1)
Signalling relations curated in SPIKE. Organism: Homo sapiens.

Interacts with: NCK1 [PMID 17474147]; SKIL (Y2H) [PMID 15231748]; SFN [PMID 15778465]